Oestrogen metabolism in PAH
Pulmonary arterial hypertension: basis of sex differences in incidence and treatment response. K M Mair, et al. Br J Pharmacol. 2014 Feb;171(3):567-579. PMC3969073, F1

Oestrogen metabolism in PAH. The circulating C19 precursors, testosterone and androstenedione are converted by CYP19A1 to 17β oestradiol and oestrone respectively. These metabolites then undergo hydroxylation at the C2, C4 or C16 positions by activity of CYP enzymes, including CYP1B1. While hydroxylation at C2 produces anti-proliferative metabolites, C16 hydroxylation induces proliferative metabolites. The CYPs are therefore key determinants of metabolite formation and can perturb the pathway towards an anti- or pro-proliferative state. Hydroxylated oestrogens can be further metabolized to the methoxyestrogens, which may also influence PASMC proliferation.
